# ABL1
Organism: Homo sapiens

Complexes listed under this subunit:
- ABL1, FN1 [PDB; PDB:5dc4, PDB:5dc9, PDB:5dc0]
- ABL1 x4 [PDB; PDB:3ue4, PDB:6bl8, PDB:2hz4, PDB:6npu, PDB:4j9g, PDB:7pvs, PDB:2g2h, PDB:8i7t]